Organism: Burkholderia mallei (strain NCTC 10247)

Member: Phosphatidylglycerol--prolipoprotein diacylglyceryl transferase, gene lgt (BMA10247_1644), UniProt A3MLQ2, EC 2.5.1.145
  L-cysteinyl-[prolipoprotein] + a 1,2-diacyl-sn-glycero-3-phospho-(1'-sn-glycerol) = an S-1,2-diacyl-sn-glyceryl-L-cysteinyl-[prolipoprotein] + sn-glycerol 1-phosphate + H(+) [RHEA:56712]
  Location: Cell inner membrane; Multi-pass membrane protein
  Evidence for the pathway: by sequence model

Pathway: lipoprotein biosynthesis (diacylglyceryl transfer) (protein modification) in Burkholderia mallei (strain NCTC 10247).
